L-arginine degradation II (AST pathway) in Acinetobacter baylyi ADP1
Subsystem of OptFlux repository model iAbaylyiV4, a genome-scale metabolic model of Acinetobacter baylyi ADP1. It holds 5 reactions and 5 genes.
The model file names no subsystems; reactions are grouped by the subsystem or pathway that their identifiers have in BiGG, VMH, KEGG or MetaCyc, so a group may be only a fragment of its pathway.

1. arginine n-succinyltransferase (ARGININE-N-SUCCINYLTRANSFERASE-RXN)
   l-arginine + succinyl-coa <=> n2-succinyl-l-arginine + CoA  (cytosol)
   Genes: astA

2. succinylarginine dihydrolase (SUCCARGDIHYDRO-RXN)
   n2-succinyl-l-arginine + 2 h2o => 2 nh4+ + co2 + n2-succinylornithine  (cytosol)
   Genes: astB

3. succinylornithine transaminase (SUCCORNTRANSAM-RXN)
   2-oxoglutarate + n2-succinylornithine <=> n2-succinylglutamic-semialdehyde + l-glutamate  (cytosol)
   Genes: ACIAD_RS05905

4. succinylglutamic semialdehyde dehydrogenase (SUCCGLUALDDEHYD-RXN)
   n2-succinylglutamic-semialdehyde + nad + h2o <=> h+ + nadh + n2-succinylglutamate  (cytosol)
   Genes: astD

5. succinylglutamate desuccinylase (SUCCGLUDESUCC-RXN)
   n2-succinylglutamate + h2o => l-glutamate + succinate  (cytosol)
   Genes: astE